Possible Homo sapiens genes, matched automatically to the figure's text: CAD, LDHA, PC

Caption: Metabolism in totipotent stem cells. (A) Glycolysis is impaired due to the low activities of the rate-limiting enzymes hexokinase (HK) and phosphofructokinase 1 (PFK1). Totipotent stem cells use pyruvate as their major energy and carbon source instead, via pyruvate dehydrogenase (PDH) to generate acetyl-CoA (Ac-CoA) and via pyruvate carboxylase (PC) to generate oxaloacetate (OAA) for anaplerosis or gluconeogenesis. (B) ATP synthesis is dependent on mitochondrial oxidative phosphorylation driven by the electron transport chain (ETC) and ATP synthase. However, as mitochondrial replication has not yet initiated, the halving of mitochondrial mass with each round of mitosis leads to a drop in ATP levels during embryo cleavage. (C) Simultaneously, each mitochondrion matures and the inner mitochondrial membrane potential (ΔΨm) increases steadily, thus turning the exponential drop in ATP into a linear drop. (D) Bicarbonate (HCO3−) is needed to buffer the pH and also provides a carbon source to OAA in the Krebs cycle for anaplerosis via PC or to nucleotide synthesis for DNA and RNA via carbamoyl phosphate synthetase (CAD). F6P, fructose-6-phosphate; FBP, fructose-1,6-bisphosphate; G6P, glucose-6-phosphate; LDHA, lactate dehydrogenase A; PPP, pentose phosphate pathway.
Paper: Stem cell metabolism in tissue development and aging. Ng Shyh-Chang, et al. Development. 2013 Jun 15;140(12):2535-2547. PMC3666381, F1
Pathway figure: Metabolism in totipotent stem cells
